Candidate Homo sapiens genes, from OCR of the figure and alias matching: CYP51A1, HSD17B7, SC5D, EBP, DHCR7, DHCR24

Caption: Cholesterol synthesis disorders. The postsqualene cholesterol synthesis pathway shows conversion of lanosterol to cholesterol in a series of enzymatic reactions. The genes encoding each of the enzymes are shown in green and the associated cholesterol synthesis disorders are shown in red (Reproduced from J Lipid Res 2011;52:6–34. Porter FD and Herman GE. Malformation syndromes caused by disorders of cholesterol synthesis ()).
Paper: Cholesterol Contributes to Male Sex Differentiation Through Its Developmental Role in Androgen Synthesis and Hedgehog Signaling. Anbarasi Kothandapani, et al. Endocrinology. 2021 Jul;162(7):bqab066. PMC8168945, F1
Pathway figure: Cholesterol Contributes to Male Sex Differentiation Through Its Developmental Role in Androgen Synthesis and Hedgehog Signaling
